Caption: A diagram depicting the signaling pathway by which the constitutive PKA activity regulates the spontaneous TBKCs and thus UBSM excitability and contractility. AC, adenylyl cyclase; CaV, L-type voltage-gated Ca2+ channel; pPLB, phosphorylated phospholamban; SR, sarcoplasmic reticulum.
Paper: Constitutive PKA activity is essential for maintaining the excitability and contractility in guinea pig urinary bladder smooth muscle: role of the BK channel. Wenkuan Xin, et al. Am J Physiol Cell Physiol. 2014 Dec 15;307(12):C1142-C1150. PMC4269660, F8
Pathway figure: Diagram depicting the signaling pathway by which the constitutive PKA activity regulates the spontaneous TBKCs and thus UBSM excitability and contractility
